Category: Orphan receptors
Organism: Homo sapiens
Source: GPCRdb, family

Members (94):
GPR101, GPR107, GPR12, GPR132, GPR135, GPR137, GPR139, GPR141, GPR142, GPR143, GPR146, GPR148, GPR149, GPR15, GPR150, GPR151, GPR152, GPR153, GPR156, GPR157, GPR158, GPR160, GPR161, GPR162, GPR17, GPR171, GPR173, GPR174, GPR176, GPR179, GPR182, GPR183, GPR19, GPR20, GPR21, GPR22, GPR25, GPR26, GPR27, GPR3, GPR31, GPR32, GPR33, GPR34, GPR35, GPR37, GPR37L1, GPR39, GPR4, GPR45
GPR50, GPR52, GPR6, GPR61, GPR62, GPR63, GPR65, GPR68, GPR75, GPR78, GPR82, GPR83, GPR84, GPR85, GPR87, GPR88, GPRC5A, GPRC5B, GPRC5C, GPRC5D, GPRC6A, LGR4, LGR5, LGR6, MAS1, MAS1L, MRGPRD, MRGPRE, MRGPRF, MRGPRG, MRGPRX1, MRGPRX2, MRGPRX3, MRGPRX4, P2RY10, P2RY8, TAAR2, TAAR3P, TAAR5, TAAR6, TAAR8, TAAR9, TMEM116, TPRA1